Type: natural product

Targets:
GABAA receptor α1 subunit [GABRA1] (antagonist; human)
GABAA receptor α2 subunit [GABRA2] (antagonist; human)
GABAA receptor α3 subunit [GABRA3] (antagonist; human)
GABAA receptor α4 subunit [GABRA4] (antagonist; human)
GABAA receptor α5 subunit [GABRA5] (antagonist; human)
GABAA receptor α6 subunit [GABRA6] (antagonist; human)
KCa2.1 [KCNN1] (channel blocker, antagonist; pIC50 4.8; human; PMID 10696100)
KCa2.2 [Kcnn2] (channel blocker, antagonist; pIC50 4.6; rat; PMID 10696100)

Ligand: bicuculline